2,2',4,4'-tetrabromodiphenyl ether
Pimephales promelas, Comparative Toxicogenomics Database, MeSH C511295

2,2',4,4'-tetrabromodiphenyl ether results in decreased expression of mRNA:
- KLF9, THRB (PMID 19079722)

2,2',4,4'-tetrabromodiphenyl ether results in increased expression of mRNA:
- THRA, TSHB (PMID 19079722)
